MNXR187665: reaction in the MetaNetX namespace

Reaction: sn-glycero-3-phospho-(1'-rac-glycerol) + 2-ACYL-GPE = Lysophospholipids + sn-glycero-3-phosphoethanolamine
Not balanced or not checked.
Compounds:
- sn-glycero-3-phospho-(1'-rac-glycerol) (MNXM1106891; chebi:84515), C6H14O8P, charge -1, SMILES O=P([O-])(OCC(O)CO)OC[C@H](O)CO
- 2-ACYL-GPE (MNXM478410; seedM:cpd21851), C6H13NO7P*, charge 0, SMILES [*]C(=O)O[C@H](CO)COP(=O)([O-])OCC[NH3+]
- Lysophospholipids (MNXM531500; seedM:cpd27430), C4H6O7P*2, charge -1, SMILES [*]OP(=O)([O-])OCC(O)COC([*])=O
- sn-glycero-3-phosphoethanolamine (MNXM734941; chebi:143890), C5H14NO6P, charge 0, SMILES [NH3+]CCOP(=O)([O-])OC[C@H](O)CO

The same reaction in each source database:
- ModelSEED rxn47837: Glycerophosphoglycerol + 2-ACYL-GPE = Glycerophosphoethanolamine + Lysophospholipids
